Emerging roles of metabolism in the crosstalk between breast cancer cells and tumor-associated macrophages
The emerging roles of metabolism in the crosstalk between breast cancer cells and tumor-associated macrophages. Yuxin Liang, et al. Int J Biol Sci. 2023;19(15):4915-4930. PMC10539698, F3

TAMs lipid metabolism controls both "promoting" and "inhibiting" ends of the breast cancer spectrum. (a) Fatty acids. E-FABP in tumor stroma promotes IFN-β, enhancing tumoricidal effector cell recruitment and antitumor activity. Inhibited HH signaling in M2 macrophages shifts metabolism from oxidative phosphorylation to glycolysis, inhibiting the M2 phenotype and promoting the M1 phenotype, inhibiting tumor growth. Caspase-1 activates PPARγ, inhibiting fatty acid oxidation and leading to lipid droplet accumulation in TAMs and promoting their differentiation to a pro-tumor phenotype. High A-FABP expression in TAMs enhances IL-6/STAT3 signaling, promoting breast cancer development. (b) Arachidonic acid. COX-2 in TAMs promotes epithelial-mesenchymal transition and endocrine resistance in breast cancer cells. PGE2 regulates PDL1 expression in TAMs through the COX2/mPGES1/PGE2 pathway, promoting cancer growth and metastasis. (c) Cholesterol. The cholesterol metabolite 27-HC secreted by CYP27A1 overexpression in TAMs polarizes CCR2+ and CCR5+ monocytes into M2-type macrophages. (Sketch created using Biorender.com.)

Possible Homo sapiens genes, matched automatically to the figure's text: AFA, MT-CO2, TAM, MTOR, STAT3, CCR5, CCR2
